Schematic survey of the influence of various substrate ingredients on the potentially metabolic pathway of Chlorociboria aeruginascens
Influence of the Nutrients on the Biomass and Pigment Production of Chlorociboria aeruginascens. Stephanie Stange, et al. J Fungi (Basel). 2019 Jun;5(2):40. PMC6617353, F3

Schematic survey of the influence of various substrate ingredients on the potentially metabolic pathway of Chlorociboria aeruginascens. Legend: dotted line—regulation of xylindein formation (green box); dashed line—regulation of biomass growth (yellow box); cross symbol—not metabolized by C. aeruginascens.
